ATP6V0B (UniProt A1XEC7, BMDBP01975)

Organism: Bos taurus
Type: enzyme
General function: Energy production and conversion

Associated metabolites
Hydrogen